MNXR122789: RXN-9387.c

Reaction: L-5-benzylhydantoin (MNXM114695) = D-5-benzylhydantoin (MNXM98200)
Mass and charge balanced.
Compounds:
- L-5-benzylhydantoin (MNXM114695; chebi:176864), C10H10N2O2, charge 0, SMILES O=C1NC(=O)[C@H](CC2=CC=CC=C2)N1
- D-5-benzylhydantoin (MNXM98200; chebi:233540), C10H10N2O2, charge 0, SMILES O=C1NC(=O)[C@@H](CC2=CC=CC=C2)N1
EC numbers: 5.1.99.5 (hydantoin racemase)

The same reaction in each source database:
- MetaCyc RXN-9387: (5R)-5-benzyl-hydantoin <=> (5S)-5-benzyl-hydantoin
- Rhea 83991: D-5-benzylhydantoin = L-5-benzylhydantoin
- ModelSEED rxn25534 (RXN-9387.c): L-5-benzyl-hydantoin = D-5-benzyl-hydantoin
